# B2M+FCGRT
Organism: Homo sapiens

Ligands in cell-cell communication lists:
1. ALB (Albumin): listed by CellPhoneDB (via LIANA), CellPhoneDB v5, LIANA consensus, OmniPath ligrecextra; ligand-receptor